Impact of Hydrogen Peroxide on Protein Synthesis in Yeast
Impact of Hydrogen Peroxide on Protein Synthesis in Yeast. Cecilia Picazo, et al. Antioxidants (Basel). 2021 Jun;10(6):952. PMC8231629, F3

Impact of H2O2 function on translation initiation. The TOR pathway. In mammalian cells, H2O2 and hypoxia inhibit protein synthesis through inhibition of 4E-BP (A). There is a partial overlap in target genes of both pathways for translation inhibition under H2O2 conditions (B).

Possible Homo sapiens genes, matched automatically to the figure's text: EIF4E, EIF4B, EIF2A
